Organism: Homo sapiens
Source: HPMR, subclass

Members (119):
1. OR10A4, OR10A5, OR10A7, OR10AD1, OR10G8, OR10G9, OR10H1, OR10H2, OR10H3, OR10H4, OR10J1, OR10J5, OR10Q1, OR10S1, OR10T2, OR10X1, OR10Z1, OR11A1, OR11H6, OR12D2, OR12D3, OR13C3, OR13C4, OR13C5, OR13C9, OR14A16, OR14C36, OR14L1, OR1A1, OR1A2, OR1D2, OR1D4, OR1E1, OR1E2, OR1F1, OR1F2P, OR1G1, OR1I1, OR1L8, OR1M1, OR1S1, OR1S2, OR2A4, OR2AG1, OR2AP1, OR2B11, OR2B2, OR2C1, OR2C3, OR2D2
2. OR2D3, OR2F1, OR2H1, OR2H2, OR2M5, OR2S2, OR2T10, OR2T12, OR2T34, OR2T4, OR2W1, OR2Y1, OR3A1, OR3A3, OR4C12, OR4D2, OR4F3, OR4K14, OR4L1, OR4S1, OR4S2, OR4X2, OR51A7, OR51B2, OR51B4, OR51E2, OR51F1, OR51L1, OR51S1, OR52A1, OR52B2, OR52R1, OR52W1, OR52Z1P, OR56B4, OR5A2, OR5AR1, OR5B21, OR5D18, OR5I1, OR5L1, OR5M3, OR5M8, OR5P2, OR5P3, OR5T2, OR5V1, OR6A2, OR6C6, OR6K6
3. OR6N1, OR6P1, OR6Q1, OR6T1, OR7A17, OR7A5, OR7C2, OR7D2, OR7D4, OR8B12, OR8B4, OR8B8, OR8H1, OR8I2, OR8K3, OR8K5, OR8U3, OR9G4, OR9I1

Category: 7TM D